Pathway: oxidative phosphorylation
Organism: Chondrus crispus (Carrageen Irish moss) (Polymorpha crispa)

Class: Energy metabolism

Member: Cytochrome c oxidase subunit 1, gene COX1, UniProt P48866, EC 7.1.1.9
  4 Fe(II)-[cytochrome c] + O2 + 8 H(+)(in) => 4 Fe(III)-[cytochrome c] + 2 H2O + 4 H(+)(out) [RHEA:11436]
  Cofactors: heme, Cu cation
  Location: Mitochondrion inner membrane; Multi-pass membrane protein
  Evidence for the pathway: by similarity
